Relations of Homo sapiens MYLK3 in Comparative Toxicogenomics Database, through Pathway Commons
Pathway Commons computed the links between genes from records about chemicals. Many just mean that two genes share a chemical or a treatment in the cited papers.

MYLK3 has its expression controlled by ESR2 [PMID 20404318]; NOG [PMID 27188386].
MYLK3 has its state changed by CXCL8 [PMID 25435355, 28238931]; HSPA1A [PMID 25435355, 31730894].
MYLK3 is affected by 17beta-estradiol [PMID 20404318]; Aflatoxin B2 alpha [PMID 30157460]; N(alpha)-methyl-L-tryptophan [PMID 31054353]; aflatoxin B1 [PMID 30157460, 32234424]; amosite asbestos [PMID 29626692]; aristolochic acid A [PMID 33212167]; benzo[a]pyrene [PMID 22316170, 25435355, 27901495, 30157460]; benzo[e]pyrene [PMID 30157460]; bisphenol A [PMID 29275510, 30816183, 31601247, 32156529, 32528016, 37567409]; crocidolite asbestos [PMID 29626692]; diazinon [PMID 22964155]; dorsomorphin [PMID 27188386]; methapyrilene [PMID 30157460]; microcystin-LR [PMID 29518473]; phenylmercury acetate [PMID 26272509, 27188386]; sodium arsenite [PMID 29319823]; sulforaphane [PMID 31838189]; triclosan [PMID 30510588]; valproic acid [PMID 17963808, 25979313, 26272509].